Prophage 1

Organism: Bacillus subtilis 168
Source: SubtiWiki functional category

Parent categories: Prophages and mobile genetic elements > Prophages

Genes and their functions:
- adaA (BSU_01810): adaptive response to alkylative DNA damage
- adaB (BSU_01820): adaptive response to alkylative DNA damage
- alkA (BSU_01800): adaptive response to alkylative DNA damage
- ndhF (BSU_01830): uptake of bicarbonate
- skfA (BSU_01910): killing of sister cells
- skfB (BSU_01920): maturation of spore killing factor
- skfC (BSU_01935): may be involved in spore killing
- skfE (BSU_01950): export of the spore killing factor skfA
- skfF (BSU_01960): export of the spore killing factor skfA
- skfG (BSU_01970): unknown
- skfH (BSU_01980): unknown
- ybcC (BSU_01845): uptake of bicarbonate
- ybcF (BSU_01860): unknown
- ybcH (BSU_01870): unknown
- ybcI (BSU_01880): unknown
- ybcL (BSU_01890): unknown
- ybcM (BSU_01900): unknown
- ybzH (BSU_01889): unknown
